Pathway: N-acetylneuraminate degradation
Organism: Salmonella paratyphi A (strain ATCC 9150 / SARB42)

Class: Amino-sugar metabolism

Sub-pathway: D-fructose 6-phosphate from N-acetylneuraminate
Step 1 of 5: N-acetylneuraminate lyase, gene nanA (SPA3207), UniProt Q5PLE9, EC 4.1.3.3
  aceneuramate = aldehydo-N-acetyl-D-mannosamine + pyruvate [RHEA:23296]
  Location: Cytoplasm
  Function: Catalyzes the reversible aldol cleavage of N-acetylneuraminic acid (sialic acid; Neu5Ac) to form pyruvate and N-acetylmannosamine (ManNAc) via a Schiff base intermediate.
  Evidence for the pathway: by sequence model
Step 2 of 5: N-acetylmannosamine kinase, gene nanK (SPA3204), UniProt Q5PLF2, EC 2.7.1.60
  an N-acyl-D-mannosamine + ATP = an N-acyl-D-mannosamine 6-phosphate + ADP + H(+) [RHEA:23832]
  Evidence for the pathway: by sequence model
Step 3 of 5: N-acetylmannosamine-6-phosphate 2-epimerase 1, gene nanE1 (SPA1722), UniProt Q5PG85, EC 5.1.3.9
  an N-acyl-D-mannosamine 6-phosphate => an N-acyl-D-glucosamine 6-phosphate [RHEA:23932]
  aldehydo-N-acetyl-D-mannosamine 6-phosphate => N-acetyl-D-glucosamine 6-phosphate [RHEA:25257]
  Function: Epimerase involved in the degradation of sialic acid. Converts N-acetylmannosamine-6-phosphate (ManNAc-6-P) to N-acetylglucosamine-6-phosphate (GlcNAc-6-P).
  Evidence for the pathway: by sequence model
Step 3 of 5: N-acetylmannosamine-6-phosphate 2-epimerase 2, gene nanE2 (SPA3205), UniProt Q5PLF1, EC 5.1.3.9
  an N-acyl-D-mannosamine 6-phosphate => an N-acyl-D-glucosamine 6-phosphate [RHEA:23932]
  aldehydo-N-acetyl-D-mannosamine 6-phosphate => N-acetyl-D-glucosamine 6-phosphate [RHEA:25257]
  Evidence for the pathway: by sequence model
Step 5 of 5: Glucosamine-6-phosphate deaminase, gene nagB (SPA2057), UniProt Q5PCH6, EC 3.5.99.6
  alpha-D-glucosamine 6-phosphate + H2O = beta-D-fructose 6-phosphate + NH4(+) [RHEA:12172]
  Regulation: Allosterically activated by N-acetylglucosamine 6-phosphate (GlcNAc6P).
  Function: Catalyzes the reversible isomerization-deamination of glucosamine 6-phosphate (GlcN6P) to form fructose 6-phosphate (Fru6P) and ammonium ion.
  Evidence for the pathway: by sequence model
